# (Gal)2 (GlcNAc)4 (Man)3 (Neu5Ac)2 (Asn)1
KEGG glycan G10702

Properties
- Mass: 2206 (Asn)
- Composition: (Gal)2 (GlcNAc)4 (Man)3 (Neu5Ac)2 (Asn)1
